Polycystin-1 multiprotein complex (ACTN1, CDH1, SRC, JUP, VCL, CTNNB1, PXN, BCAR1, PKD1, PTK2, TLN1)

Organism: Homo sapiens

Subunits:
Alpha-actinin-1 (ACTN1, UniProt P12814). F-actin cross-linking protein which is thought to anchor actin to a variety of intracellular structures. This is a bundling protein.
Breast cancer anti-estrogen resistance protein 1 (BCAR1, UniProt P56945). Docking protein which plays a central coordinating role for tyrosine kinase-based signaling related to cell adhesion. Implicated in induction of cell migration. Overexpression confers antiestrogen resistance on breast cancer cells.
Cadherin-1 (CDH1, UniProt P12830). E-Cad/CTF2 promotes non-amyloidogenic degradation of Abeta precursors. Has a strong inhibitory effect on APP C99 and C83 production
Catenin beta-1 (CTNNB1, UniProt P35222). Involved in signal transduction through the Wnt pathway. Nuclear beta-catenin it involved in transcriptional regulation by association with transcription factors of the TCF/LEF family
Junction plakoglobin (JUP, UniProt P14923). Common junctional plaque protein. The membrane-associated plaques are architectural elements in an important strategic position to influence the arrangement and function of both the cytoskeleton and the cells within the tissue. The presence of plakoglobin in both the desmosomes and in the intermediate junctions suggests that it plays a central role in the structure and function of submembranous plaques. Acts as a substrate for VE-PTP and is required by it to stimulate VE-cadherin function in endothelial cells. Can replace beta-catenin in E-cadherin/catenin adhesion complexes which are proposed to couple cadherins to the actin cytoskeleton (By similarity).
Polycystin-1 (PKD1, UniProt P98161). May be an ion-channel regulator. PKD1 and PKD2 may function through a common signaling pathway that is necessary for normal tubulogenesis. Involved in adhesive protein-protein and protein-carbohydrate interactions
Focal adhesion kinase 1 (PTK2, UniProt Q05397), EC 2.7.10.2. Non-receptor protein-tyrosine kinase implicated in signaling pathways involved in cell motility, proliferation and apoptosis. Activated by tyrosine-phosphorylation in response to either integrin clustering induced by cell adhesion or antibody cross-linking, or via G-protein coupled receptor (GPCR) occupancy by ligands such as bombesin or lysophosphatidic acid, or via LDL receptor occupancy. Plays a potential role in oncogenic transformations resulting in increased kinase activity
Paxillin (PXN, UniProt P49023). Cytoskeletal protein involved in actin-membrane attachment at sites of cell adhesion to the extracellular matrix (focal adhesion).
Proto-oncogene tyrosine-protein kinase Src (SRC, UniProt P12931), EC 2.7.10.2. ATP + a [protein]-L-tyrosine = ADP + a [protein]-L-tyrosine phosphate
Talin-1 (TLN1, UniProt Q9Y490). Probably involved in connections of major cytoskeletal structures to the plasma membrane. High molecular weight cytoskeletal protein concentrated at regions of cell-substratum contact and, in lymphocytes, at cell-cell contacts (By similarity).
Vinculin (VCL, UniProt P18206). Actin filament (F-actin)-binding protein involved in cell-matrix adhesion and cell-cell adhesion. Regulates cell-surface E-cadherin expression and potentiates mechanosensing by the E-cadherin complex. May also play important roles in cell morphology and locomotion.